Relations of Homo sapiens RACGAP1 in PhosphoSitePlus, through Pathway Commons

RACGAP1 has its phosphorylation controlled by AKT2 [PMID 20736484, 22251793, 22267324, 22617229, 23186163, 24019536]; AURKB [PMID 12689593, 15796717, 15854913, 19555392, 20736484, 22251793 and 4 more]; CHEK1 [PMID 16565220, 16964243, 18212344, 18452278, 18669648, 19276368 and 30 more]; PLK1 [PMID 16565220, 18452278, 18669648, 19468302, 19690332, 19691289 and 21 more].